DNA-directed RNA polymerase, mitochondrial (gene POLRMT, UniProt O00411, HMDBP00742, locus 19p13.3); also called MtRPOL

Organism: Homo sapiens
Type: enzyme
EC: 2.7.7.6
Location: Mitochondrion
General function: Involved in DNA binding
Specific function: DNA-dependent RNA polymerase catalyzes the transcription of mitochondrial DNA into RNA using the four ribonucleoside triphosphates as substrates.
Domains: RNA_pol (PF00940)

Reactions:
Nucleoside triphosphate + RNA(n) = Pyrophosphate + RNA(n + 1) (experimental data)

Associated metabolites:
Cytidine triphosphate; Pyrophosphate; Uridine triphosphate; Adenosine triphosphate; Guanosine triphosphate; Phosphate; Thymidine 5'-triphosphate

Gene Ontology:
Biological process: transcription initiation from mitochondrial promoter
Cellular component: mitochondrial nucleoid
Function: catalytic activity; dna binding; binding; transferase activity; transferase activity, transferring phosphorus-containing groups; nucleic acid binding; nucleotidyltransferase activity; rna polymerase activity; dna-directed rna polymerase activity
Molecular function: DNA binding; DNA-directed RNA polymerase activity
Process: transcription; cellular macromolecule biosynthetic process; macromolecule biosynthetic process; biosynthetic process; metabolic process

References:
PMID 15057824, PMID 19007248, PMID 9097968, PMID 12068295